A biochemical reaction

## Equation
Nitric oxide + Ammonia + 3 Ferrocytochrome c <=> Hydrazine + H2O + 3 Ferricytochrome c

## Compounds
H2O (C00001, H2O)
Ammonia (C00014, NH3)
Ferricytochrome c (C00125, C42H44FeN8O8S2R4)
Ferrocytochrome c (C00126, C42H44FeN8O8S2R4)
Nitric oxide (C00533, NO)
Hydrazine (C05361, N2H4)

## Pathways
Nitrogen metabolism (map00910)
Metabolic pathways (map01100)
Microbial metabolism in diverse environments (map01120)
Nitrogen cycle (map01310)

## Modules
Anammox, nitrite + ammonia => nitrogen (M00973)

This reaction is hydrazine:ferricytochrome-c oxidoreductase.
KEGG reaction R09799

## Enzymes
hydrazine synthase (EC 1.7.2.7)

## Orthologs
hydrazine synthase subunit (K20932)
hydrazine synthase subunit (K20933)
hydrazine synthase subunit (K20934)

## Cross-references
RHEA: 49819
